# cAMP-dependent protein kinase catalytic subunit alpha (gene PRKACA, UniProt P00517, BMDBP01207)

Organism: Bos taurus
Type: enzyme
EC: 2.7.11.11
General function: Involved in ATP binding
Specific function: Phosphorylates a large number of substrates in the cytoplasm and the nucleus. Regulates the abundance of compartmentalized pools of its regulatory subunits through phosphorylation of PJA2 which binds and ubiquitinates these subunits, leading to their subsequent proteolysis. Phosphorylates CDC25B, ABL1, NFKB1, CLDN3, PSMC5/RPT6, PJA2, RYR2, RORA and VASP. RORA is activated by phosphorylation. Required for glucose-mediated adipogenic differentiation increase and osteogenic differentiation inhibition from osteoblasts. Involved in the regulation of platelets in response to thrombin and collagen; maintains circulating platelets in a resting state by phosphorylating proteins in numerous platelet inhibitory pathways when in complex with NF-kappa-B (NFKB1 and NFKB2) and I-kappa-B-alpha (NFKBIA), but thrombin and collagen disrupt these complexes and free active PRKACA stimulates platelets and leads to platelet aggregation by phosphorylating VASP. Prevents the antiproliferative and anti-invasive effects of alpha-difluoromethylornithine in breast cancer cells when activated. RYR2 channel activity is potentiated by phosphorylation in presence of luminal Ca(2+), leading to reduced amplitude and increased frequency of store overload-induced Ca(2+) release (SOICR) characterized by an increased rate of Ca(2+) release and propagation velocity of spontaneous Ca(2+) waves, despite reduced wave amplitude and resting cytosolic Ca(2+). PSMC5/RPT6 activation by phosphorylation stimulates proteasome. Negatively regulates tight junctions (TJs) in ovarian cancer cells via CLDN3 phosphorylation. NFKB1 phosphorylation promotes NF-kappa-B p50-p50 DNA binding. Involved in embryonic development by down-regulating the Hedgehog (Hh) signaling pathway that determines embryo pattern formation and morphogenesis. Prevents meiosis resumption in prophase-arrested oocytes via CDC25B inactivation by phosphorylation. May also regulate rapid eye movement (REM) sleep in the pedunculopontine tegmental (PPT) (By similarity). Phosphorylates APOBEC3G and AICDA (By similarity). Phosphorylates HSF1; this phosphorylation promotes HSF1 nuclear localization and transcriptional activity upon heat shock (By similarity).

## Pathways
Activation of cAMP-dependent protein kinase, PKA (SMP0108201); GnRH Signaling Pathway (SMP0120925); Muscle/Heart Contraction (SMP0119378)

## Associated metabolites
ADP